CPD-20431 (cpd36854) in ModelSEED biochemistry

formula C20H34O, charge 0; SMILES C=CC(C)(O)CC[C@]1(C)[C@@H](C)CC[C@]2(C)C(C)=CCC[C@@H]12; InChIKey YBDUXZKWDIUNSG-JPNUPGBZSA-N

Synonyms: (+)-kolavelool; (2xi)-3-methyl-5-[(1R,2S,4aS,8aS)-1,2,4a,5-tetramethyl-1,2,3,4,4a,7,8,8a-octahydronaphthalen-1-yl]pent-1-en-3-ol; 3-methyl-5-[(1R,2S,4aS,8aS)-1,2,4a,5-tetramethyl-1,2,3,4,4a,7,8,8a-octahydronaphthalen-1-yl]pent-1-en-3-ol

MetaCyc CPD-20431; ChEBI 138313

Formed in:
- H2O + (+)-kolavenyl diphosphate => PPi + CPD-20431 (rxn40514, EC 3.1.7.12)
Consumed in:
- S-Adenosyl-L-methionine + CPD-20431 <=> S-Adenosyl-homocysteine + H+ + (+)-O-methylkolavelool (rxn48269, EC 2.1.1.347)